ModelSEED model template for Gram-positive bacteria, version 7. Each reaction is followed by the functional roles that bring it into a model.

NADP + Palmitoyl-CoA <=> NADPH + H+ + (2E)-Hexadecenoyl-CoA (rxn00945; conditional)
H2O + Palmitoyl-CoA => CoA + H+ + Palmitate (rxn00943; conditional)
  requires: Acyl-CoA thioesterase II (EC 3.1.2.-)
NADP + Octanoyl-CoA <=> NADPH + H+ + (2E)-Octenoyl-CoA (rxn02678; conditional)
NADP + Lauroyl-CoA <=> NADPH + H+ + (2E)-Dodecenoyl-CoA (rxn02719; conditional)
NADP + Myristoyl-CoA <=> NADPH + H+ + (2E)-Tetradecenoyl-CoA (rxn02802; conditional)
NADP + Decanoyl-CoA <=> NADPH + H+ + (2E)-Decenoyl-CoA (rxn03252; conditional)
NADPH + H+ + (2E)-Hexenoyl-CoA <=> NADP + Hexanoyl-CoA (rxn04793; conditional)
Acetyl-CoA + Acyl-CoA => CoA + 3-Oxoacyl-CoA (rxn05831; conditional)
NAD + (S)-3-Hydroxyacyl-CoA <=> NADH + H+ + 3-Oxoacyl-CoA (rxn06037; conditional)
NADP + (R)-3-Hydroxyacyl-CoA <=> NADPH + H+ + 3-Oxoacyl-CoA (rxn06038; conditional)
(S)-3-Hydroxyacyl-CoA <=> H2O + trans-2-Enoyl-CoA (rxn06216; conditional)

The pathway above is Fatty acid elongation.